Air Pollutants (part 25 of 49)
Mus musculus, Comparative Toxicogenomics Database, MeSH D000393

- [Air Pollutants results in increased abundance of Particulate Matter] which results in decreased expression of MAP3K14 mRNA (PMID 29883952)
- [Air Pollutants results in increased abundance of Soot] which results in increased expression of MAP3K15 mRNA (PMID 34911549)
- [Air Pollutants results in increased abundance of [Ozone co-treated with Soot]] which results in decreased expression of MAP3K3 mRNA (PMID 34911549)
- [Air Pollutants results in increased abundance of Particulate Matter] which results in increased expression of MAP3K3 mRNA (PMID 32579111)
- [Air Pollutants results in increased abundance of [Ozone co-treated with Soot]] which results in decreased expression of MAP3K6 mRNA (PMID 34911549)
- [Air Pollutants results in increased abundance of Ozone] which results in decreased expression of MAP3K6 mRNA (PMID 27106289, 34911549)
- [Air Pollutants results in increased abundance of Particulate Matter] which results in increased expression of MAP3K7 mRNA (PMID 34331613)
- [Air Pollutants results in increased abundance of Particulate Matter] which results in increased expression of MAP3K7 protein (PMID 34331613)
- [Air Pollutants results in increased abundance of [Ozone co-treated with Soot]] which results in decreased expression of MAP3K8 mRNA (PMID 34911549)
- [Air Pollutants results in increased abundance of [Ozone co-treated with Soot]] which results in increased expression of MAP3K9 mRNA (PMID 34911549)
- [Air Pollutants results in increased abundance of Ozone] which results in increased expression of MAP3K9 mRNA (PMID 34911549)
- [Air Pollutants results in increased abundance of [Ozone co-treated with Soot]] which results in decreased expression of MAP4K2 mRNA (PMID 34911549)
- [Air Pollutants results in increased abundance of Ozone] which results in decreased expression of MAP4K2 mRNA (PMID 34911549)
- [Air Pollutants results in increased abundance of Particulate Matter] which results in increased expression of MAP6 mRNA (PMID 32579111)
- [Air Pollutants results in increased abundance of Particulate Matter] which results in increased expression of MAP7 mRNA (PMID 32579111)
- [Air Pollutants results in increased abundance of Particulate Matter] which results in increased expression of MAP7D1 mRNA (PMID 32579111)
- [Air Pollutants results in increased abundance of [Ozone co-treated with Soot]] which results in increased expression of MAP9 mRNA (PMID 34911549)
- [Air Pollutants results in increased abundance of Particulate Matter] which results in decreased expression of MAPK1 protein modified form (PMID 35608139)
- [Air Pollutants results in increased abundance of Particulate Matter] which results in decreased phosphorylation of MAPK1 protein (PMID 24886175)
- Tetradecanoylphorbol Acetate inhibits the reaction [[Air Pollutants results in increased abundance of Particulate Matter] which results in decreased expression of MAPK1 protein modified form] (PMID 35608139)
- [Air Pollutants results in increased abundance of Ozone] which results in decreased expression of MAPK10 mRNA (PMID 34911549)
- [Air Pollutants results in increased abundance of Particulate Matter] which results in increased expression of MAPK12 mRNA (PMID 32780721)
- [Air Pollutants results in increased abundance of [Ozone co-treated with Soot]] which results in increased expression of MAPK13 mRNA (PMID 34911549)
- [Air Pollutants results in increased abundance of Ozone] which results in increased expression of MAPK13 mRNA (PMID 34911549)
- [[Air Pollutants results in increased abundance of Ozone] which co-treated with Ovalbumin] results in increased phosphorylation of MAPK14 protein (PMID 24188200)
- [Air Pollutants results in increased abundance of Ozone] which results in increased phosphorylation of MAPK14 protein (PMID 25010831, 26731380)
- SB 239063 inhibits the reaction [[Air Pollutants results in increased abundance of Ozone] promotes the reaction [Ovalbumin results in increased phosphorylation of MAPK14 protein]] (PMID 24188200)
- SB 239063 inhibits the reaction [[[Air Pollutants results in increased abundance of Ozone] which co-treated with Ovalbumin] results in increased phosphorylation of MAPK14 protein] (PMID 24188200)
- sodium bisulfide inhibits the reaction [[Air Pollutants results in increased abundance of Ozone] which results in increased phosphorylation of MAPK14 protein] (PMID 25010831, 26731380)
- [Air Pollutants results in increased abundance of [Ozone co-treated with Soot]] which results in decreased expression of MAPK1IP1 mRNA (PMID 34911549)
- [Air Pollutants results in increased abundance of Ozone] which results in decreased expression of MAPK1IP1 mRNA (PMID 34911549)
- [Air Pollutants results in increased abundance of Particulate Matter] which results in decreased expression of MAPK3 mRNA (PMID 20932730)
- [Air Pollutants results in increased abundance of Particulate Matter] which results in decreased expression of MAPK3 protein modified form (PMID 35608139)
- [Air Pollutants results in increased abundance of Particulate Matter] which results in decreased phosphorylation of MAPK3 protein (PMID 24886175)
- Tetradecanoylphorbol Acetate inhibits the reaction [[Air Pollutants results in increased abundance of Particulate Matter] which results in decreased expression of MAPK3 protein modified form] (PMID 35608139)
- [Air Pollutants results in increased abundance of Particulate Matter] which results in increased expression of MAPK4 mRNA (PMID 32579111)
- [Air Pollutants results in increased abundance of Ozone] which results in decreased expression of MAPK8 mRNA (PMID 27106289)
- [Air Pollutants results in increased abundance of Particulate Matter] which results in increased expression of MAPK8 mRNA (PMID 34331613)
- [Air Pollutants results in increased abundance of Particulate Matter] which results in increased expression of MAPK8 protein (PMID 34331613)
- [Air Pollutants results in increased abundance of Particulate Matter] which results in increased expression of MAPK8IP2 mRNA (PMID 32579111)
- [Air Pollutants results in increased abundance of [Ozone co-treated with Soot]] which results in decreased expression of MAPK8IP3 mRNA (PMID 34911549)
- [Air Pollutants results in increased abundance of Ozone] which results in decreased expression of MAPK8IP3 mRNA (PMID 34911549)
- [Air Pollutants results in increased abundance of Particulate Matter] which results in increased expression of MAPK8IP3 mRNA (PMID 32579111)
- [Air Pollutants results in increased abundance of [Ozone co-treated with Soot]] which results in decreased expression of MAPK9 mRNA (PMID 34911549)
- [Air Pollutants results in increased abundance of Particulate Matter] which results in increased expression of MAPKBP1 mRNA (PMID 32579111)
- [Air Pollutants results in increased abundance of [Ozone co-treated with Soot]] which results in increased expression of MAPRE1 mRNA (PMID 34911549)
- [Air Pollutants results in increased abundance of Ozone] which results in increased expression of MAPRE1 mRNA (PMID 34911549)
- [Air Pollutants results in increased abundance of [Ozone co-treated with Soot]] which results in decreased expression of MAPT mRNA (PMID 34911549)
- [Air Pollutants results in increased abundance of Ozone] which results in decreased expression of MAPT mRNA (PMID 27106289, 34911549)
- [Air Pollutants results in increased abundance of Particulate Matter] which results in increased expression of MAPT mRNA (PMID 32579111)
- [Air Pollutants results in increased abundance of Particulate Matter] which results in increased phosphorylation of MAPT protein (PMID 33794265)
- [Air Pollutants results in increased abundance of [Ozone co-treated with Soot]] which results in decreased expression of MARCHF1 mRNA (PMID 34911549)
- [Air Pollutants results in increased abundance of [Ozone co-treated with Soot]] which results in decreased expression of MARCHF2 mRNA (PMID 34911549)
- [Air Pollutants results in increased abundance of Ozone] which results in decreased expression of MARCHF2 mRNA (PMID 34911549)
- [Air Pollutants results in increased abundance of [Ozone co-treated with Soot]] which results in decreased expression of MARCHF4 mRNA (PMID 34911549)
- [Air Pollutants results in increased abundance of Ozone] which results in decreased expression of MARCHF4 mRNA (PMID 34911549)
- [Air Pollutants results in increased abundance of Particulate Matter] which results in decreased expression of MARCHF8 mRNA (PMID 29883952)
- [Air Pollutants results in increased abundance of Particulate Matter] which results in decreased expression of MARCKS mRNA (PMID 34356074)
- [Air Pollutants results in increased abundance of [Ozone co-treated with Soot]] which results in increased expression of MARCKSL1 mRNA (PMID 34911549)
- [Air Pollutants results in increased abundance of Particulate Matter] which results in increased expression of MARCKSL1 mRNA (PMID 36008994)
- [Air Pollutants results in increased abundance of [Ozone co-treated with Soot]] which results in increased expression of MARCO mRNA (PMID 34911549)
- [Air Pollutants results in increased abundance of Ozone] which results in increased expression of MARCO mRNA (PMID 27106289, 34911549)
- [Air Pollutants results in increased abundance of Particulate Matter] which results in increased expression of MARK2 mRNA (PMID 32579111)
- [Air Pollutants results in increased abundance of Particulate Matter] which results in increased expression of MARK4 mRNA (PMID 32579111)
- [Air Pollutants results in increased abundance of [Ozone co-treated with Soot]] which results in increased expression of MARS2 mRNA (PMID 34911549)
- [Air Pollutants results in increased abundance of Ozone] which results in increased expression of MARS2 mRNA (PMID 34911549)
- [Air Pollutants results in increased abundance of [Ozone co-treated with Soot]] which results in decreased expression of MARVELD1 mRNA (PMID 34911549)
- [Air Pollutants results in increased abundance of Particulate Matter] which results in decreased expression of MARVELD1 mRNA (PMID 36008994)
- [Air Pollutants results in increased abundance of [Ozone co-treated with Soot]] which results in increased expression of MARVELD3 mRNA (PMID 34911549)
- [Air Pollutants results in increased abundance of Particulate Matter] which results in increased expression of MAST1 mRNA (PMID 32579111)
- [Air Pollutants results in increased abundance of Ozone] which results in increased expression of MAST2 mRNA (PMID 34911549)
- [Air Pollutants results in increased abundance of Particulate Matter] which results in increased expression of MAST2 mRNA (PMID 32579111)
- [Air Pollutants results in increased abundance of Particulate Matter] which results in increased expression of MAST3 mRNA (PMID 32579111)
- [Air Pollutants results in increased abundance of [Ozone co-treated with Soot]] which results in increased expression of MASTL mRNA (PMID 34911549)
- [Air Pollutants results in increased abundance of Ozone] which results in increased expression of MASTL mRNA (PMID 27106289, 34911549)
- [Air Pollutants results in increased abundance of Particulate Matter] which results in decreased expression of MASTL mRNA (PMID 36008994)
- [Air Pollutants results in increased abundance of [Ozone co-treated with Soot]] which results in increased expression of MAT1A mRNA (PMID 34911549)
- [Air Pollutants results in increased abundance of Ozone] which results in increased expression of MAT1A mRNA (PMID 27106289, 34911549)
- [Air Pollutants results in increased abundance of Particulate Matter] which results in increased expression of MAT1A mRNA (PMID 29883952)
- [Air Pollutants results in increased abundance of [Ozone co-treated with Soot]] which results in decreased expression of MAT2A mRNA (PMID 34911549)
- [Air Pollutants results in increased abundance of Ozone] which results in increased expression of MATN4 mRNA (PMID 34911549)
- [Air Pollutants results in increased abundance of Particulate Matter] which results in decreased expression of MAU2 mRNA (PMID 29883952)
- [Air Pollutants results in increased abundance of Particulate Matter] which results in increased expression of MAU2 mRNA (PMID 32579111)
- [Air Pollutants results in increased abundance of Particulate Matter] which results in increased expression of MB21D2 mRNA (PMID 34356074)
- [MBL1 co-treated with MBL2] promotes the reaction [[Air Pollutants results in increased abundance of Ozone] which results in increased expression of MT2 mRNA] (PMID 27106289)
- [MBL1 co-treated with MBL2] promotes the reaction [[Air Pollutants results in increased abundance of Ozone] which results in increased expression of NLRP10 mRNA] (PMID 27106289)
- [MBL1 co-treated with MBL2] promotes the reaction [[Air Pollutants results in increased abundance of Ozone] which results in increased expression of NLRP4B mRNA] (PMID 27106289)
- [MBL1 co-treated with MBL2] promotes the reaction [[Air Pollutants results in increased abundance of Ozone] which results in increased expression of NLRP6 mRNA] (PMID 27106289)
- [MBL1 co-treated with MBL2] promotes the reaction [[Air Pollutants results in increased abundance of Ozone] which results in increased expression of NTN1 mRNA] (PMID 27106289)
- [MBL1 co-treated with MBL2] promotes the reaction [[Air Pollutants results in increased abundance of Ozone] which results in increased expression of RFTN1 mRNA] (PMID 27106289)
- [Air Pollutants results in increased abundance of [Ozone co-treated with Soot]] which results in increased expression of MBNL3 mRNA (PMID 34911549)
- [Air Pollutants results in increased abundance of Ozone] which results in increased expression of MBNL3 mRNA (PMID 27106289, 34911549)
- [Air Pollutants results in increased abundance of Particulate Matter] which results in increased expression of MBNL3 mRNA (PMID 29883952)
- [Air Pollutants results in increased abundance of [Ozone co-treated with Soot]] which results in increased expression of MBOAT1 mRNA (PMID 34911549)
- [Air Pollutants results in increased abundance of Particulate Matter] which results in increased expression of MBOAT7 mRNA (PMID 32579111)
- [Air Pollutants results in increased abundance of [Ozone co-treated with Soot]] which results in increased expression of MC5R mRNA (PMID 34911549)
- [Air Pollutants results in increased abundance of Ozone] which results in increased expression of MC5R mRNA (PMID 34911549)
- [Air Pollutants results in increased abundance of [Ozone co-treated with Soot]] which results in decreased expression of MCC mRNA (PMID 34911549)
- [Air Pollutants results in increased abundance of Ozone] which results in decreased expression of MCC mRNA (PMID 34911549)
- [Air Pollutants results in increased abundance of Particulate Matter] which results in decreased expression of MCCC2 mRNA (PMID 29883952)
- [Air Pollutants results in increased abundance of [Ozone co-treated with Soot]] which results in increased expression of MCEMP1 mRNA (PMID 34911549)
- [Air Pollutants results in increased abundance of Ozone] which results in increased expression of MCEMP1 mRNA (PMID 34911549)
- [Air Pollutants results in increased abundance of Soot] which results in increased expression of MCEMP1 mRNA (PMID 34911549)
- [Air Pollutants results in increased abundance of [Ozone co-treated with Soot]] which results in decreased expression of MCF2L mRNA (PMID 34911549)
- [Air Pollutants results in increased abundance of Ozone] which affects the expression of MCF2L mRNA (PMID 34911549)
- [Air Pollutants results in increased abundance of Ozone] which results in decreased expression of MCF2L mRNA (PMID 27106289)
- [Air Pollutants results in increased abundance of Particulate Matter] which results in decreased expression of MCF2L mRNA (PMID 29883952)
- [Air Pollutants results in increased abundance of [Ozone co-treated with Soot]] which results in decreased expression of MCHR1 mRNA (PMID 34911549)
- [Air Pollutants results in increased abundance of Particulate Matter] which results in decreased expression of MCHR1 mRNA (PMID 39002939)
- [Air Pollutants results in increased abundance of Particulate Matter] which results in increased expression of MCHR1 mRNA (PMID 32579111, 32780721)
- [Air Pollutants results in increased abundance of [Ozone co-treated with Soot]] which results in increased expression of MCIDAS mRNA (PMID 34911549)
- [Air Pollutants results in increased abundance of Ozone] which results in increased expression of MCIDAS mRNA (PMID 34911549)
- [Air Pollutants results in increased abundance of [Ozone co-treated with Soot]] which results in increased expression of MCM10 mRNA (PMID 34911549)
- [Air Pollutants results in increased abundance of Ozone] which results in increased expression of MCM10 mRNA (PMID 27106289, 34911549)
- [Air Pollutants results in increased abundance of Particulate Matter] which results in decreased expression of MCM10 mRNA (PMID 36008994)
- [Air Pollutants results in increased abundance of [Ozone co-treated with Soot]] which results in increased expression of MCM2 mRNA (PMID 34911549)
- [Air Pollutants results in increased abundance of Ozone] which results in increased expression of MCM2 mRNA (PMID 34911549)
- [Air Pollutants results in increased abundance of [Ozone co-treated with Soot]] which results in increased expression of MCM3 mRNA (PMID 34911549)
- [Air Pollutants results in increased abundance of Ozone] which results in increased expression of MCM3 mRNA (PMID 27106289, 34911549)
- [Air Pollutants results in increased abundance of Particulate Matter] which results in increased expression of MCM3AP mRNA (PMID 32579111)
- [Air Pollutants results in increased abundance of [Ozone co-treated with Soot]] which results in increased expression of MCM4 mRNA (PMID 34911549)
- [Air Pollutants results in increased abundance of Ozone] which results in increased expression of MCM4 mRNA (PMID 34911549)
- [Air Pollutants results in increased abundance of [Ozone co-treated with Soot]] which results in increased expression of MCM5 mRNA (PMID 34911549)
- [Air Pollutants results in increased abundance of Ozone] which results in increased expression of MCM5 mRNA (PMID 27106289, 34911549)
- [Air Pollutants results in increased abundance of Particulate Matter] which results in decreased expression of MCM5 mRNA (PMID 36008994)
- [Air Pollutants results in increased abundance of [Ozone co-treated with Soot]] which results in increased expression of MCM6 mRNA (PMID 34911549)
- [Air Pollutants results in increased abundance of Ozone] which results in increased expression of MCM6 mRNA (PMID 34911549)
- [Air Pollutants results in increased abundance of Particulate Matter] which results in decreased expression of MCM6 mRNA (PMID 36008994)
- [Air Pollutants results in increased abundance of [Ozone co-treated with Soot]] which results in increased expression of MCM7 mRNA (PMID 34911549)
- [Air Pollutants results in increased abundance of Ozone] which results in increased expression of MCM7 mRNA (PMID 34911549)
- [Air Pollutants results in increased abundance of Particulate Matter] which results in decreased expression of MCM7 mRNA (PMID 36008994)
- [Air Pollutants results in increased abundance of [Ozone co-treated with Soot]] which results in increased expression of MCM8 mRNA (PMID 34911549)
- [Air Pollutants results in increased abundance of Ozone] which results in increased expression of MCM8 mRNA (PMID 34911549)
- [Air Pollutants results in increased abundance of Soot] which results in decreased expression of MCMBP mRNA (PMID 34911549)
- [Air Pollutants results in increased abundance of Ozone] which results in increased expression of MCOLN3 mRNA (PMID 34911549)
- [Air Pollutants results in increased abundance of Soot] which results in increased expression of MCOLN3 mRNA (PMID 34911549)
- [Air Pollutants results in increased abundance of [Ozone co-treated with Soot]] which results in increased expression of MCPH1 mRNA (PMID 34911549)
- [Air Pollutants results in increased abundance of Ozone] which results in increased expression of MCPH1 mRNA (PMID 34911549)
- [Air Pollutants results in increased abundance of Particulate Matter] which results in increased expression of MCPT8 mRNA (PMID 34356074)
- [Air Pollutants results in increased abundance of Particulate Matter] which results in decreased expression of MCRIP2 mRNA (PMID 29883952)
- [Air Pollutants results in increased abundance of Particulate Matter] which results in increased expression of MCTS2 mRNA (PMID 32579111)
- [Air Pollutants results in increased abundance of Ozone] which results in increased expression of MDH1 mRNA (PMID 34911549)
- [Air Pollutants results in increased abundance of [Ozone co-treated with Soot]] which results in increased expression of MDM1 mRNA (PMID 34911549)
- [Air Pollutants results in increased abundance of Ozone] which results in decreased expression of MDM1 mRNA (PMID 27106289)
- [Air Pollutants results in increased abundance of Ozone] which results in increased expression of MDM1 mRNA (PMID 34911549)
- [Air Pollutants results in increased abundance of Particulate Matter] which results in increased expression of MDM1 mRNA (PMID 29883952)
- [Air Pollutants results in increased abundance of Particulate Matter] which results in increased expression of MDN1 mRNA (PMID 32579111)
- [Air Pollutants results in increased abundance of [Ozone co-treated with Soot]] which results in increased expression of MDP1 mRNA (PMID 34911549)
- [Air Pollutants results in increased abundance of Particulate Matter] which results in decreased expression of ME1 mRNA (PMID 29883952)
- [Air Pollutants results in increased abundance of [Ozone co-treated with Soot]] which results in increased expression of ME2 mRNA (PMID 34911549)
- [Air Pollutants results in increased abundance of Ozone] which results in increased expression of ME2 mRNA (PMID 34911549)
- [Air Pollutants results in increased abundance of Particulate Matter] which results in increased expression of MEAK7 mRNA (PMID 32579111)
- [Air Pollutants results in increased abundance of Particulate Matter] which results in increased expression of MECP2 mRNA (PMID 29883952)
- [Air Pollutants results in increased abundance of Particulate Matter] which results in increased expression of MED13L mRNA (PMID 32579111)
- [Air Pollutants results in increased abundance of Particulate Matter] which results in increased expression of MED15 mRNA (PMID 32579111)
- [Air Pollutants results in increased abundance of Particulate Matter] which results in increased expression of MED16 mRNA (PMID 32579111)
- [Air Pollutants results in increased abundance of Particulate Matter] which results in increased expression of MED21 mRNA (PMID 32579111)
- [Air Pollutants results in increased abundance of Particulate Matter] which results in increased expression of MED24 mRNA (PMID 32579111)
- [Air Pollutants results in increased abundance of [Ozone co-treated with Soot]] which results in increased expression of MEDAG mRNA (PMID 34911549)
- [Air Pollutants results in increased abundance of Ozone] which results in increased expression of MEDAG mRNA (PMID 34911549)
- [Air Pollutants results in increased abundance of Particulate Matter] which results in increased expression of MEF2A mRNA (PMID 29883952)
- [Air Pollutants results in increased abundance of Particulate Matter] which results in increased expression of MEF2C mRNA (PMID 32780721)
- [Air Pollutants results in increased abundance of Particulate Matter] which results in increased expression of MEF2D mRNA (PMID 32579111)
- [Air Pollutants results in increased abundance of [Ozone co-treated with Soot]] which results in decreased expression of MEFV mRNA (PMID 34911549)
- [Air Pollutants results in increased abundance of Ozone] which results in decreased expression of MEFV mRNA (PMID 34911549)
- [Air Pollutants results in increased abundance of Ozone] which results in decreased expression of MEG3 mRNA (PMID 27106289)
- [Air Pollutants results in increased abundance of Particulate Matter] which results in increased expression of MEG3 mRNA (PMID 32579111)
- [Air Pollutants results in increased abundance of Ozone] which results in decreased expression of MEGF10 mRNA (PMID 27106289)
- [Air Pollutants results in increased abundance of Ozone] which results in increased expression of MEGF11 mRNA (PMID 27106289)
- [Air Pollutants results in increased abundance of Particulate Matter] which results in increased expression of MEGF8 mRNA (PMID 32579111)
- [Air Pollutants results in increased abundance of [Ozone co-treated with Soot]] which results in increased expression of MEIG1 mRNA (PMID 34911549)
- [Air Pollutants results in increased abundance of [Ozone co-treated with Soot]] which results in decreased expression of MEIS1 mRNA (PMID 34911549)
- [Air Pollutants results in increased abundance of Ozone] which results in decreased expression of MEIS1 mRNA (PMID 34911549)
- [Air Pollutants results in increased abundance of [Ozone co-treated with Soot]] which results in decreased expression of MEIS2 mRNA (PMID 34911549)
- [Air Pollutants results in increased abundance of Ozone] which results in decreased expression of MEIS2 mRNA (PMID 27106289, 34911549)
- [Air Pollutants results in increased abundance of [Ozone co-treated with Soot]] which results in increased expression of MELK mRNA (PMID 34911549)
- [Air Pollutants results in increased abundance of Ozone] which results in increased expression of MELK mRNA (PMID 27106289, 34911549)
- [Air Pollutants results in increased abundance of Particulate Matter] which results in decreased expression of MELK mRNA (PMID 36008994)
- [Air Pollutants results in increased abundance of [Ozone co-treated with Soot]] which results in decreased expression of MEOX1 mRNA (PMID 34911549)
- [Air Pollutants results in increased abundance of Soot] which results in decreased expression of MEPCE mRNA (PMID 34911549)
- [Air Pollutants results in increased abundance of [Ozone co-treated with Soot]] which results in decreased expression of MERTK mRNA (PMID 34911549)
- [Air Pollutants results in increased abundance of Ozone] which results in decreased expression of MERTK mRNA (PMID 34911549)
- [Air Pollutants results in increased abundance of [Ozone co-treated with Soot]] which results in decreased expression of MESP1 mRNA (PMID 34911549)
- [Air Pollutants results in increased abundance of Ozone] which results in decreased expression of MESP1 mRNA (PMID 27106289, 34911549)
- [Air Pollutants results in increased abundance of Particulate Matter] which results in increased expression of MEST mRNA (PMID 32780721)
- [Air Pollutants results in increased abundance of Particulate Matter] which results in decreased expression of MET mRNA (PMID 34416640)
- [Air Pollutants results in increased abundance of [Ozone co-treated with Soot]] which results in increased expression of METTL1 mRNA (PMID 34911549)
- [Air Pollutants results in increased abundance of [Ozone co-treated with Soot]] which results in increased expression of METTL15 mRNA (PMID 34911549)
- [Air Pollutants results in increased abundance of Particulate Matter] which results in increased expression of METTL17 mRNA (PMID 32579111)
- [Air Pollutants results in increased abundance of [Ozone co-treated with Soot]] which results in decreased expression of METTL24 mRNA (PMID 34911549)
- [Air Pollutants results in increased abundance of [Ozone co-treated with Soot]] which results in decreased expression of METTL25B mRNA (PMID 34911549)
- [Air Pollutants results in increased abundance of Ozone] which results in decreased expression of METTL25B mRNA (PMID 34911549)
- [Air Pollutants results in increased abundance of Ozone] which results in decreased expression of METTL3 mRNA (PMID 34911549)
- [Air Pollutants results in increased abundance of Particulate Matter] which results in decreased expression of MEX3B mRNA (PMID 29883952)
- [Air Pollutants results in increased abundance of Particulate Matter] which results in increased expression of MEX3D mRNA (PMID 32579111)
- [Air Pollutants results in increased abundance of [Ozone co-treated with Soot]] which results in decreased expression of MFAP2 mRNA (PMID 34911549)
- [Air Pollutants results in increased abundance of Particulate Matter] which results in increased expression of MFAP4 mRNA (PMID 29883952)
- [Air Pollutants results in increased abundance of Particulate Matter] which results in increased expression of MFF protein (PMID 33780121)
- [Air Pollutants results in increased abundance of Particulate Matter] which results in decreased expression of MFN2 protein (PMID 33780121)
- [Air Pollutants results in increased abundance of [Ozone co-treated with Soot]] which results in decreased expression of MFNG mRNA (PMID 34911549)
- [Air Pollutants results in increased abundance of Particulate Matter] which results in increased expression of MFSD1 mRNA (PMID 32579111)
- [Air Pollutants results in increased abundance of Particulate Matter] which results in increased expression of MFSD12 mRNA (PMID 32579111)
- [Air Pollutants results in increased abundance of [Ozone co-treated with Soot]] which results in increased expression of MFSD13A mRNA (PMID 34911549)
- [Air Pollutants results in increased abundance of [Ozone co-treated with Soot]] which results in increased expression of MFSD2A mRNA (PMID 34911549)
- [Air Pollutants results in increased abundance of Ozone] which results in increased expression of MFSD2A mRNA (PMID 27106289)
- [Air Pollutants results in increased abundance of Particulate Matter] which affects the expression of MFSD2A mRNA (PMID 32780721)
- [Air Pollutants results in increased abundance of Soot] which results in increased expression of MFSD2B mRNA (PMID 34911549)
